Mast Cell module
AsthmaMap. Organism: Homo sapiens.

Influences (the arrows give direction, not sign):
- IL4 [Mast cell:extracellular] -> IL2RG; IL4R [Mast cell:extracellular]
- IL4 [Mast cell:extracellular] -> IL2RG; IL9R;IL4R; IL13RA1 [Mast cell:membrane]
- IL2RG; IL4R [Mast cell:extracellular] -> IRS1 [Mast cell:cytosol]
- IL2RG; IL4R [Mast cell:extracellular] -> IRS2 [Mast cell:cytosol]
- IL2RG; IL4R [Mast cell:extracellular] -> JAK1 [Mast cell:cytosol]
- IL2RG; IL4R [Mast cell:extracellular] -> JAK3 [Mast cell:cytosol]
- IL2RG; IL4R [Mast cell:extracellular] -> SHC1 [Mast cell:cytosol]
- IRS1 [Mast cell:cytosol] -> GRB2 [Mast cell:cytosol]
- IRS1 [Mast cell:cytosol] -> PIK3R2; PIK3R1; PIK3R3 [Mast cell:cytosol]
- IRS1 [Mast cell:cytosol] -> SHC1 [Mast cell:cytosol]
- GRB2 [Mast cell:cytosol] -> SOS1; SOS2 [Mast cell:cytosol]
- SOS1; SOS2 [Mast cell:cytosol] -> HRAS [Mast cell:cytosol]
- HRAS [Mast cell:cytosol] -> RAF1 [Mast cell:cytosol]
- RAF1 [Mast cell:cytosol] -> MAP2K1; MAP2K2 [Mast cell:cytosol]
- MAP2K1; MAP2K2 [Mast cell:cytosol] -> MAPK1; MAPK3 [Mast cell:nucleus]
- MAP2K1; MAP2K2 [Mast cell:cytosol] -> MAPK1; MAPK3 [Mast cell:cytosol]
- MAPK1; MAPK3 [Mast cell:nucleus] -> ELK1 [Mast cell:nucleus]
- MAPK1; MAPK3 [Mast cell:nucleus] -> PLA2G4A; PLA2G4C [Mast cell:cytosol]
- ELK1 [Mast cell:nucleus] -> COL1A2 [Mast cell:cytosol]
- COL1A2 [Mast cell:cytosol] -> Fibrosis [Mast cell:cytosol]
- PLA2G4A; PLA2G4C [Mast cell:cytosol] -> Arachnoid acid production [Mast cell:cytosol]
- Arachnoid acid production [Mast cell:cytosol] -> Arachnoid acid metabolite production [Mast cell:cytosol]
- MAPK1; MAPK3 [Mast cell:cytosol] -> CEBPB [Mast cell:nucleus]
- MAPK1; MAPK3 [Mast cell:cytosol] -> ELK1 [Mast cell:nucleus]
- MAPK1; MAPK3 [Mast cell:cytosol] -> SPHK1 [Mast cell:cytosol]
- MAPK1; MAPK3 [Mast cell:cytosol] -> MYC [Mast cell:nucleus]
- MAPK1; MAPK3 [Mast cell:cytosol] -> RPS6KA5 [Mast cell:cytosol]
- MAPK1; MAPK3 [Mast cell:cytosol] -> RPS6KA1 [Mast cell:cytosol]
- CEBPB [Mast cell:nucleus] -> STAT1; STAT2; IRF9 [Mast cell:nucleus]
- STAT1; STAT2; IRF9 [Mast cell:nucleus] -> ICAM1 [Mast cell:cytosol]
- STAT1; STAT2; IRF9 [Mast cell:nucleus] -> IRF1 [Mast cell:nucleus]
- STAT1; STAT2; IRF9 [Mast cell:nucleus] -> EIF2AK2 [Mast cell:cytosol]
- STAT1; STAT2; IRF9 [Mast cell:nucleus] -> SMAD7 [Mast cell:nucleus]
- STAT1; STAT2; IRF9 [Mast cell:nucleus] -> MYC [Mast cell:nucleus]
- STAT1; STAT2; IRF9 [Mast cell:nucleus] -> CDKN1A [Mast cell:cytosol]
- STAT1; STAT2; IRF9 [Mast cell:nucleus] -> ALOX15 [Mast cell:cytosol]
- STAT1; STAT2; IRF9 [Mast cell:nucleus] -> BCL3 [Mast cell:nucleus]
- STAT1; STAT2; IRF9 [Mast cell:nucleus] -> CISH [Mast cell:nucleus]
- STAT1; STAT2; IRF9 [Mast cell:nucleus] -> IL22 [Mast cell:nucleus]
- STAT1; STAT2; IRF9 [Mast cell:nucleus] -> SOCS2 [Mast cell:nucleus]
- STAT1; STAT2; IRF9 [Mast cell:nucleus] -> SOCS3 [Mast cell:nucleus]
- STAT1; STAT2; IRF9 [Mast cell:nucleus] -> STAT3 [Mast cell:nucleus]
- ICAM1 [Mast cell:cytosol] -> Cell adhesion [Mast cell:cytosol]
- IRF1 [Mast cell:nucleus] -> SOCS1 [Mast cell:cytosol]
- SOCS1 [Mast cell:cytosol] -> JAK1 [Mast cell:cytosol]
- SOCS1 [Mast cell:cytosol] -> JAK2 [Mast cell:cytosol]
- JAK1 [Mast cell:cytosol] -> STAT1; STAT2; IRF9 [Mast cell:nucleus]
- JAK1 [Mast cell:cytosol] -> PLCG1; PLCG2 [Mast cell:cytosol]
- JAK1 [Mast cell:cytosol] -> STAT3 [Mast cell:nucleus]
- JAK1 [Mast cell:cytosol] -> STAT5A; STAT5B [Mast cell:nucleus]
- JAK1 [Mast cell:cytosol] -> STAT6 [Mast cell:nucleus]
- JAK1 [Mast cell:cytosol] -> IRS1 [Mast cell:cytosol]
- JAK1 [Mast cell:cytosol] -> IRS2 [Mast cell:cytosol]
- JAK1 [Mast cell:cytosol] -> PTPN11 [Mast cell:cytosol]
- JAK1 [Mast cell:cytosol] -> INPP5D [Mast cell:cytosol]
- JAK1 [Mast cell:cytosol] -> IL2RG; IL9R;IL4R; IL13RA1 [Mast cell:membrane]
- PLCG1; PLCG2 [Mast cell:cytosol] -> 1,2-Diacyglycerol [Mast cell:cytosol]
- PLCG1; PLCG2 [Mast cell:cytosol] -> IP3 [Mast cell:cytosol]
- PLCG1; PLCG2 [Mast cell:cytosol] -> IRS2 [Mast cell:cytosol]
- 1,2-Diacyglycerol [Mast cell:cytosol] -> PRKCQ [Mast cell:cytosol]
- 1,2-Diacyglycerol [Mast cell:cytosol] -> PRKCA [Mast cell:cytosol]
- 1,2-Diacyglycerol [Mast cell:cytosol] -> PRKCD [Mast cell:cytosol]
- 1,2-Diacyglycerol [Mast cell:cytosol] -> PRKCE [Mast cell:cytosol]
- PRKCQ [Mast cell:cytosol] -> IKBKB; CHUK [Mast cell:cytosol]
- IKBKB; CHUK [Mast cell:cytosol] -> NFKBIA; NFKBIB; NFKBIE [Mast cell:nucleus]
- NFKBIA; NFKBIB; NFKBIE [Mast cell:nucleus] -> RELA;REL; NFKB1;RELB; NFKB2 [Mast cell:nucleus]
- RELA;REL; NFKB1;RELB; NFKB2 [Mast cell:nucleus] -> CCL2 [Mast cell:cytosol]
- RELA;REL; NFKB1;RELB; NFKB2 [Mast cell:nucleus] -> SELE [Mast cell:cytosol]
- RELA;REL; NFKB1;RELB; NFKB2 [Mast cell:nucleus] -> CSF2 [Mast cell:cytosol]
- RELA;REL; NFKB1;RELB; NFKB2 [Mast cell:nucleus] -> CXCL1 [Mast cell:cytosol]
- RELA;REL; NFKB1;RELB; NFKB2 [Mast cell:nucleus] -> ICAM1 [Mast cell:cytosol]
- RELA;REL; NFKB1;RELB; NFKB2 [Mast cell:nucleus] -> IL13 [Mast cell:cytosol]
- RELA;REL; NFKB1;RELB; NFKB2 [Mast cell:nucleus] -> IL6 [Mast cell:cytosol]
- RELA;REL; NFKB1;RELB; NFKB2 [Mast cell:nucleus] -> CXCL8 [Mast cell:cytosol]
- RELA;REL; NFKB1;RELB; NFKB2 [Mast cell:nucleus] -> TNF [Mast cell:cytosol]
- RELA;REL; NFKB1;RELB; NFKB2 [Mast cell:nucleus] -> VCAM1 [Mast cell:cytosol]
- RELA;REL; NFKB1;RELB; NFKB2 [Mast cell:nucleus] -> Cell growth [Mast cell:cytosol]
- RELA;REL; NFKB1;RELB; NFKB2 [Mast cell:nucleus] -> Cell survival [Mast cell:cytosol]
- RELA;REL; NFKB1;RELB; NFKB2 [Mast cell:nucleus] -> FCER2 [Mast cell:cytosol]
- RELA;REL; NFKB1;RELB; NFKB2 [Mast cell:nucleus] -> CCL11 [Mast cell:cytosol]
- RELA;REL; NFKB1;RELB; NFKB2 [Mast cell:nucleus] -> GATA3 [Mast cell:nucleus]
- RELA;REL; NFKB1;RELB; NFKB2 [Mast cell:nucleus] -> IGHG1 [Mast cell:cytosol]
- RELA;REL; NFKB1;RELB; NFKB2 [Mast cell:nucleus] -> IGHJ3;IGK;IGHE;IGKJ@;IGLJ@; IGKV@;IGHJ6;IGHJ5;IGKC; IGHJ2;IGHJ4;IGLV@;IGHJ1;IGL [Mast cell:cytosol]
- CCL2 [Mast cell:cytosol] -> Cell adhesion [Mast cell:cytosol]
- SELE [Mast cell:cytosol] -> Cell adhesion [Mast cell:cytosol]
- CSF2 [Mast cell:cytosol] -> GM-CSF signalling [Mast cell:cytosol]
- GM-CSF signalling [Mast cell:cytosol] -> Inflammatory response [Mast cell:cytosol]
- CXCL1 [Mast cell:cytosol] -> Inflammatory response [Mast cell:cytosol]
- IL13 [Mast cell:cytosol] -> IL-13 signaling via JAK-STAT [Mast cell:cytosol]
- IL13 [Mast cell:cytosol] -> IL-13 signaling via PI3K-ERK [Mast cell:cytosol]
- IL-13 signaling via JAK-STAT [Mast cell:cytosol] -> Inflammatory response [Mast cell:cytosol]
- IL-13 signaling via PI3K-ERK [Mast cell:cytosol] -> Inflammatory response [Mast cell:cytosol]
- IL6 [Mast cell:cytosol] -> IL-6 signalling pathway [Mast cell:cytosol]
- IL-6 signalling pathway [Mast cell:cytosol] -> Inflammatory response [Mast cell:cytosol]
- CXCL8 [Mast cell:cytosol] -> IL-8 dependent cell migration and adhesion [Mast cell:cytosol]
- IL-8 dependent cell migration and adhesion [Mast cell:cytosol] -> Inflammatory response [Mast cell:cytosol]
- TNF [Mast cell:cytosol] -> Inhibitory action of Lipoxins on pro-inflammatory TNF-alpha signalling [Mast cell:cytosol]
- Inhibitory action of Lipoxins on pro-inflammatory TNF-alpha signalling [Mast cell:cytosol] -> Inflammatory response [Mast cell:cytosol]
- VCAM1 [Mast cell:cytosol] -> Cell adhesion [Mast cell:cytosol]
- FCER2 [Mast cell:cytosol] -> Inflammation [Mast cell:cytosol]
- CCL11 [Mast cell:cytosol] -> Inflammation [Mast cell:cytosol]
- IGHJ3;IGK;IGHE;IGKJ@;IGLJ@; IGKV@;IGHJ6;IGHJ5;IGKC; IGHJ2;IGHJ4;IGLV@;IGHJ1;IGL [Mast cell:cytosol] -> Inflammation [Mast cell:cytosol]
- IGHJ3;IGK;IGHE;IGKJ@;IGLJ@; IGKV@;IGHJ6;IGHJ5;IGKC; IGHJ2;IGHJ4;IGLV@;IGHJ1;IGL [Mast cell:cytosol] -> FCER1A;FCER1G;MS4A2 [Mast cell:membrane]
- FCER1A;FCER1G;MS4A2 [Mast cell:membrane] -> LYN [Mast cell:cytosol]
- FCER1A;FCER1G;MS4A2 [Mast cell:membrane] -> SYK [Mast cell:cytosol]
- LYN [Mast cell:cytosol] -> BTK [Mast cell:cytosol]
- LYN [Mast cell:cytosol] -> FER [Mast cell:cytosol]
- LYN [Mast cell:cytosol] -> SYK [Mast cell:cytosol]
- LYN [Mast cell:cytosol] -> FCER1A;FCER1G;MS4A2 [Mast cell:membrane]
- BTK [Mast cell:cytosol] -> BLNK [Mast cell:cytosol]
- BTK [Mast cell:cytosol] -> PLCG1; PLCG2 [Mast cell:cytosol]
- BLNK [Mast cell:cytosol] -> PLCG1; PLCG2 [Mast cell:cytosol]
- BLNK [Mast cell:cytosol] -> SYK [Mast cell:cytosol]
- SYK [Mast cell:cytosol] -> BTK [Mast cell:cytosol]
- SYK [Mast cell:cytosol] -> GAB2 [Mast cell:cytosol]
- SYK [Mast cell:cytosol] -> PLCG1; PLCG2 [Mast cell:cytosol]
- SYK [Mast cell:cytosol] -> LCP2 [Mast cell:cytosol]
- SYK [Mast cell:cytosol] -> VAV1 [Mast cell:cytosol]
- SYK [Mast cell:cytosol] -> LAT [Mast cell:membrane]
- GAB2 [Mast cell:cytosol] -> PIK3R2; PIK3R1; PIK3R3 [Mast cell:cytosol]
- PIK3R2; PIK3R1; PIK3R3 [Mast cell:cytosol] -> PIK3CB; PIK3CD; PIK3CA [Mast cell:cytosol]
- PIK3CB; PIK3CD; PIK3CA [Mast cell:cytosol] -> PtdIns(3,4,5)P3 [Mast cell:cytosol]
- PIK3CB; PIK3CD; PIK3CA [Mast cell:cytosol] -> AKT signaling [Mast cell:cytosol]
- PtdIns(3,4,5)P3 [Mast cell:cytosol] -> AKT1; AKT2; AKT3 [Mast cell:cytosol]
- PtdIns(3,4,5)P3 [Mast cell:cytosol] -> PDPK1 [Mast cell:cytosol]
- PtdIns(3,4,5)P3 [Mast cell:cytosol] -> Intestinal epithelial permeability [Mast cell:cytosol]
- PtdIns(3,4,5)P3 [Mast cell:cytosol] -> PRKCZ [Mast cell:cytosol]
- AKT1; AKT2; AKT3 [Mast cell:cytosol] -> AKT signaling [Mast cell:cytosol]
- AKT1; AKT2; AKT3 [Mast cell:cytosol] -> Regulation of EIF4F activity [Mast cell:cytosol]
- AKT1; AKT2; AKT3 [Mast cell:cytosol] -> Smooth muscle contraction [Mast cell:cytosol]
- AKT1; AKT2; AKT3 [Mast cell:cytosol] -> Tenascin-C [Mast cell:cytosol]
- AKT1; AKT2; AKT3 [Mast cell:cytosol] -> NOS3 [Mast cell:cytosol]
- AKT1; AKT2; AKT3 [Mast cell:cytosol] -> BAD [Mast cell:cytosol]
- AKT1; AKT2; AKT3 [Mast cell:cytosol] -> GSK3B [Mast cell:cytosol]
- AKT1; AKT2; AKT3 [Mast cell:cytosol] -> IKBKB; CHUK [Mast cell:cytosol]
- Regulation of EIF4F activity [Mast cell:cytosol] -> Regulation of translation [Mast cell:cytosol]
- Tenascin-C [Mast cell:cytosol] -> Fibrosis [Mast cell:cytosol]
- NOS3 [Mast cell:cytosol] -> L-Citrulline [Mast cell:cytosol]
- NOS3 [Mast cell:cytosol] -> NO [Mast cell:cytosol]
- NO [Mast cell:cytosol] -> Angiogenesis [Mast cell:cytosol]
- BAD [Mast cell:cytosol] -> BCL2 [Mast cell:mitochondria]
- BCL2 [Mast cell:mitochondria] -> Regulation of Apoptosis by Mithochondrial Proteins [Mast cell:cytosol]
- Regulation of Apoptosis by Mithochondrial Proteins [Mast cell:cytosol] -> Anti-Apoptosis [Mast cell:cytosol]
- GSK3B [Mast cell:cytosol] -> AKT signaling [Mast cell:cytosol]
- PDPK1 [Mast cell:cytosol] -> PRKCD [Mast cell:cytosol]
- PDPK1 [Mast cell:cytosol] -> AKT1; AKT2; AKT3 [Mast cell:cytosol]
- PDPK1 [Mast cell:cytosol] -> RPS6KB1 [Mast cell:cytosol]
- PRKCD [Mast cell:cytosol] -> STAT1; STAT2; IRF9 [Mast cell:nucleus]
- PRKCD [Mast cell:cytosol] -> STAT3 [Mast cell:nucleus]
- PRKCD [Mast cell:cytosol] -> IGHE [Mast cell:cytosol]
- PRKCD [Mast cell:cytosol] -> Tenascin-C [Mast cell:cytosol]
- STAT3 [Mast cell:nucleus] -> ALOX15 [Mast cell:cytosol]
- STAT3 [Mast cell:nucleus] -> BCL3 [Mast cell:nucleus]
- STAT3 [Mast cell:nucleus] -> CISH [Mast cell:nucleus]
- STAT3 [Mast cell:nucleus] -> IL22 [Mast cell:nucleus]
- STAT3 [Mast cell:nucleus] -> SOCS2 [Mast cell:nucleus]
- STAT3 [Mast cell:nucleus] -> SOCS3 [Mast cell:nucleus]
- ALOX15 [Mast cell:cytosol] -> Inflammation [Mast cell:cytosol]
- BCL3 [Mast cell:nucleus] -> RELA;NFKB1 [Mast cell:cytosol]
- IL22 [Mast cell:nucleus] -> IL22 signaling pathway [Mast cell:cytosol]
- SOCS3 [Mast cell:nucleus] -> STAT3 [Mast cell:nucleus]
- SOCS3 [Mast cell:nucleus] -> STAT1; STAT2; IRF9 [Mast cell:nucleus]
- IGHE [Mast cell:cytosol] -> Inflammation [Mast cell:cytosol]
- RPS6KB1 [Mast cell:cytosol] -> AKT signaling [Mast cell:cytosol]
- RPS6KB1 [Mast cell:cytosol] -> MTOR [Mast cell:cytosol]
- MTOR [Mast cell:cytosol] -> AKT signaling [Mast cell:cytosol]
- PRKCZ [Mast cell:cytosol] -> IGHE [Mast cell:cytosol]
- LCP2 [Mast cell:cytosol] -> VAV1 [Mast cell:cytosol]
- VAV1 [Mast cell:cytosol] -> RAC1 [Mast cell:cytosol]
- RAC1 [Mast cell:cytosol] -> PAK2 [Mast cell:cytosol]
- PAK2 [Mast cell:cytosol] -> MAP3K1 [Mast cell:cytosol]
- MAP3K1 [Mast cell:cytosol] -> MAP2K4 [Mast cell:cytosol]
- MAP3K1 [Mast cell:cytosol] -> MAP2K7 [Mast cell:cytosol]
- MAP3K1 [Mast cell:cytosol] -> MAP2K1; MAP2K2 [Mast cell:cytosol]
- MAP2K4 [Mast cell:cytosol] -> MAPK10; MAPK8; MAPK9 [Mast cell:cytosol]
- MAPK10; MAPK8; MAPK9 [Mast cell:cytosol] -> JUN [Mast cell:nucleus]
- JUN [Mast cell:nucleus] -> CSF2 [Mast cell:cytosol]
- JUN [Mast cell:nucleus] -> IL5 [Mast cell:cytosol]
- JUN [Mast cell:nucleus] -> TNF [Mast cell:cytosol]
- IL5 [Mast cell:cytosol] -> IL-5 signalling [Mast cell:cytosol]
- IL-5 signalling [Mast cell:cytosol] -> Inflammatory response [Mast cell:cytosol]
- MAP2K7 [Mast cell:cytosol] -> MAPK10; MAPK8; MAPK9 [Mast cell:cytosol]
- LAT [Mast cell:membrane] -> GRB2 [Mast cell:membrane]
- LAT [Mast cell:membrane] -> PLCG1; PLCG2 [Mast cell:cytosol]
- GRB2 [Mast cell:membrane] -> SOS1; SOS2 [Mast cell:cytosol]
- GRB2 [Mast cell:membrane] -> LCP2 [Mast cell:cytosol]
- FER [Mast cell:cytosol] -> MAP2K3 [Mast cell:cytosol]
- FER [Mast cell:cytosol] -> MAP2K6 [Mast cell:cytosol]
- MAP2K3 [Mast cell:cytosol] -> MAPK14; MAPK11; MAPK13;MAPK12 [Mast cell:cytosol]
- MAPK14; MAPK11; MAPK13;MAPK12 [Mast cell:cytosol] -> ATF2 [Mast cell:nucleus]
- ATF2 [Mast cell:nucleus] -> Inflammatory response [Mast cell:cytosol]
- MAP2K6 [Mast cell:cytosol] -> MAPK14; MAPK11; MAPK13;MAPK12 [Mast cell:cytosol]
- PRKCA [Mast cell:cytosol] -> AFAP1 [Mast cell:cytosol]
- PRKCA [Mast cell:cytosol] -> SRC [Mast cell:cytosol]
- AFAP1 [Mast cell:cytosol] -> SRC [Mast cell:cytosol]
- SRC [Mast cell:cytosol] -> STAT1; STAT2; IRF9 [Mast cell:nucleus]
- PRKCE [Mast cell:cytosol] -> Tenascin-C [Mast cell:cytosol]
- IP3 [Mast cell:cytosol] -> ITPR1; ITPR2; ITPR3 [Mast cell:endoplasmic reticulum]
- ITPR1; ITPR2; ITPR3 [Mast cell:endoplasmic reticulum] -> Ca('2+) [Mast cell:cytosol]
- Ca('2+) [Mast cell:cytosol] -> CALM1; CALM2; CALM3 [Mast cell:cytosol]
- CALM1; CALM2; CALM3 [Mast cell:cytosol] -> PPP3CA;PPP3CB;PPP3CC [Mast cell:cytosol]
- CALM1; CALM2; CALM3 [Mast cell:cytosol] -> CAMK2A; CAMK2B;CAMK2D; CAMK2G [Mast cell:cytosol]
- CALM1; CALM2; CALM3 [Mast cell:cytosol] -> ADCY1 [Mast cell:cytosol]
- PPP3CA;PPP3CB;PPP3CC [Mast cell:cytosol] -> NFATC4 [Mast cell:nucleus]
- CAMK2A; CAMK2B;CAMK2D; CAMK2G [Mast cell:cytosol] -> STAT1; STAT2; IRF9 [Mast cell:nucleus]
- ADCY1 [Mast cell:cytosol] -> Cyclic AMP [Mast cell:cytosol]
- ADCY1 [Mast cell:cytosol] -> Pyrophosphate [Mast cell:cytosol]
- Cyclic AMP [Mast cell:cytosol] -> Inhibition of oxygen and reactive oxygen species production [Mast cell:cytosol]
- IRS2 [Mast cell:cytosol] -> PIK3R2; PIK3R1; PIK3R3 [Mast cell:cytosol]
- IRS2 [Mast cell:cytosol] -> GRB2 [Mast cell:cytosol]
- STAT5A; STAT5B [Mast cell:nucleus] -> CISH [Mast cell:nucleus]
- STAT5A; STAT5B [Mast cell:nucleus] -> SOCS2 [Mast cell:nucleus]
- STAT6 [Mast cell:nucleus] -> ARG1 [Mast cell:cytosol]
- STAT6 [Mast cell:nucleus] -> CCL17 [Mast cell:cytosol]
- STAT6 [Mast cell:nucleus] -> CCL2 [Mast cell:cytosol]
- STAT6 [Mast cell:nucleus] -> CCL23 [Mast cell:cytosol]
- STAT6 [Mast cell:nucleus] -> FCER2 [Mast cell:cytosol]
- STAT6 [Mast cell:nucleus] -> COL1A2 [Mast cell:cytosol]
- STAT6 [Mast cell:nucleus] -> Chitinase 3L3 [Mast cell:cytosol]
- STAT6 [Mast cell:nucleus] -> CCL11 [Mast cell:cytosol]
- STAT6 [Mast cell:nucleus] -> CCL26 [Mast cell:cytosol]
- STAT6 [Mast cell:nucleus] -> FOXJ1 [Mast cell:cytosol]
- STAT6 [Mast cell:nucleus] -> HSD3B1 [Mast cell:cytosol]
- STAT6 [Mast cell:nucleus] -> IGHG4 [Mast cell:cytosol]
- STAT6 [Mast cell:nucleus] -> IL1RN [Mast cell:cytosol]
- STAT6 [Mast cell:nucleus] -> RETNLB [Mast cell:cytosol]
- STAT6 [Mast cell:nucleus] -> SERPINB3 [Mast cell:cytosol]
- STAT6 [Mast cell:nucleus] -> SERPINB4 [Mast cell:cytosol]
- STAT6 [Mast cell:nucleus] -> SOCS1 [Mast cell:nucleus]
- STAT6 [Mast cell:nucleus] -> SPRR2B [Mast cell:cytosol]
- STAT6 [Mast cell:nucleus] -> SCGB3A1 [Mast cell:cytosol]
- STAT6 [Mast cell:nucleus] -> IGHJ3;IGK;IGHE;IGKJ@;IGLJ@; IGKV@;IGHJ6;IGHJ5;IGKC; IGHJ2;IGHJ4;IGLV@;IGHJ1;IGL [Mast cell:cytosol]
- STAT6 [Mast cell:nucleus] -> GATA3 [Mast cell:nucleus]
- STAT6 [Mast cell:nucleus] -> IGHG1 [Mast cell:cytosol]
- STAT6 [Mast cell:nucleus] -> SOCS1 [Mast cell:cytosol]
- STAT6 [Mast cell:nucleus] -> IL2RG; IL9R;IL4R; IL13RA1 [Mast cell:membrane]
- STAT6 [Mast cell:nucleus] -> IL13RA2 [Mast cell:membrane]
- ARG1 [Mast cell:cytosol] -> L-Ornithine [Mast cell:cytosol]
- ARG1 [Mast cell:cytosol] -> Urea [Mast cell:cytosol]
- L-Ornithine [Mast cell:cytosol] -> HCO(,3)('-) [Mast cell:cytosol]
- L-Ornithine [Mast cell:cytosol] -> Putrescine [Mast cell:cytosol]
- Putrescine [Mast cell:cytosol] -> Cell proliferation [Mast cell:cytosol]
- CCL17 [Mast cell:cytosol] -> Inflammation [Mast cell:cytosol]
- CCL23 [Mast cell:cytosol] -> Inflammation [Mast cell:cytosol]
- CCL26 [Mast cell:cytosol] -> Inflammation [Mast cell:cytosol]
- HSD3B1 [Mast cell:cytosol] -> Steroid Hormone synthesis [Mast cell:cytosol]
- IGHG4 [Mast cell:cytosol] -> Inflammation [Mast cell:cytosol]
- IL1RN [Mast cell:cytosol] -> Inflammation [Mast cell:cytosol]
- RETNLB [Mast cell:cytosol] -> Myofibroblast differentiation [Mast cell:cytosol]
- SERPINB3 [Mast cell:cytosol] -> Inflammation [Mast cell:cytosol]
- SERPINB4 [Mast cell:cytosol] -> Inflammation [Mast cell:cytosol]
- SOCS1 [Mast cell:nucleus] -> JAK1 [Mast cell:cytosol]
- SOCS1 [Mast cell:nucleus] -> JAK2 [Mast cell:cytosol]
- SOCS1 [Mast cell:nucleus] -> TYK2 [Mast cell:cytosol]
- JAK2 [Mast cell:cytosol] -> STAT1; STAT2; IRF9 [Mast cell:nucleus]
- JAK2 [Mast cell:cytosol] -> PTK2B [Mast cell:cytosol]
- JAK2 [Mast cell:cytosol] -> PLCG1; PLCG2 [Mast cell:cytosol]
- JAK2 [Mast cell:cytosol] -> STAT3 [Mast cell:nucleus]
- JAK2 [Mast cell:cytosol] -> STAT5A; STAT5B [Mast cell:nucleus]
- JAK2 [Mast cell:cytosol] -> STAT6 [Mast cell:nucleus]
- JAK2 [Mast cell:cytosol] -> IRS1 [Mast cell:cytosol]
- JAK2 [Mast cell:cytosol] -> IRS2 [Mast cell:cytosol]
- JAK2 [Mast cell:cytosol] -> NFKBIA; NFKBIB; NFKBIE [Mast cell:nucleus]
- PTK2B [Mast cell:cytosol] -> MAP3K4 [Mast cell:cytosol]
- MAP3K4 [Mast cell:cytosol] -> MAP2K6 [Mast cell:cytosol]
- TYK2 [Mast cell:cytosol] -> STAT3 [Mast cell:nucleus]
- TYK2 [Mast cell:cytosol] -> STAT5A; STAT5B [Mast cell:nucleus]
- TYK2 [Mast cell:cytosol] -> STAT1; STAT2; IRF9 [Mast cell:nucleus]
- TYK2 [Mast cell:cytosol] -> IRS1 [Mast cell:cytosol]
- TYK2 [Mast cell:cytosol] -> IRS2 [Mast cell:cytosol]
- SPRR2B [Mast cell:cytosol] -> Inflammation [Mast cell:cytosol]
- SCGB3A1 [Mast cell:cytosol] -> Inflammation [Mast cell:cytosol]
- IL2RG; IL9R;IL4R; IL13RA1 [Mast cell:membrane] -> JAK3 [Mast cell:cytosol]
- IL2RG; IL9R;IL4R; IL13RA1 [Mast cell:membrane] -> SHC1 [Mast cell:cytosol]
- IL2RG; IL9R;IL4R; IL13RA1 [Mast cell:membrane] -> FES [Mast cell:cytosol]
- IL2RG; IL9R;IL4R; IL13RA1 [Mast cell:membrane] -> STAT3 [Mast cell:nucleus]
- IL2RG; IL9R;IL4R; IL13RA1 [Mast cell:membrane] -> STAT5A; STAT5B [Mast cell:nucleus]
- IL2RG; IL9R;IL4R; IL13RA1 [Mast cell:membrane] -> STAT1; STAT2; IRF9 [Mast cell:nucleus]
- IL2RG; IL9R;IL4R; IL13RA1 [Mast cell:membrane] -> JAK1 [Mast cell:cytosol]
- IL2RG; IL9R;IL4R; IL13RA1 [Mast cell:membrane] -> JAK2 [Mast cell:cytosol]
- IL2RG; IL9R;IL4R; IL13RA1 [Mast cell:membrane] -> TYK2 [Mast cell:cytosol]
- IL2RG; IL9R;IL4R; IL13RA1 [Mast cell:membrane] -> PTPN11 [Mast cell:cytosol]
- JAK3 [Mast cell:cytosol] -> IRS1 [Mast cell:cytosol]
- JAK3 [Mast cell:cytosol] -> IRS2 [Mast cell:cytosol]
- JAK3 [Mast cell:cytosol] -> JAK1 [Mast cell:cytosol]
- JAK3 [Mast cell:cytosol] -> IL2RG; IL9R;IL4R; IL13RA1 [Mast cell:membrane]
- SHC1 [Mast cell:cytosol] -> GRB2 [Mast cell:cytosol]
- SHC1 [Mast cell:cytosol] -> INPP5D [Mast cell:cytosol]
- INPP5D [Mast cell:cytosol] -> Cell proliferation [Mast cell:cytosol]
- FES [Mast cell:cytosol] -> PIK3R2; PIK3R1; PIK3R3 [Mast cell:cytosol]
- PTPN11 [Mast cell:cytosol] -> MAP3K4 [Mast cell:cytosol]
- PTPN11 [Mast cell:cytosol] -> PTK2B [Mast cell:cytosol]
- PTPN11 [Mast cell:cytosol] -> GRB2 [Mast cell:cytosol]
- IL13RA2 [Mast cell:membrane] -> IL13 [Mast cell:extracellular]
- IL13 [Mast cell:extracellular] -> IL2RG; IL9R;IL4R; IL13RA1 [Mast cell:membrane]
- IL13 [Mast cell:extracellular] -> NOS2 [Mast cell:cytosol]
- IL13 [Mast cell:extracellular] -> ODC1 [Mast cell:nucleus]
- NOS2 [Mast cell:cytosol] -> No synthesis and signaling [Mast cell:cytosol]
- NOS2 [Mast cell:cytosol] -> L-Citrulline [Mast cell:cytosol]
- NOS2 [Mast cell:cytosol] -> NO [Mast cell:cytosol]
- No synthesis and signaling [Mast cell:cytosol] -> Inhibition of NO mediated signal transduction [Mast cell:cytosol]
- ODC1 [Mast cell:nucleus] -> HCO(,3)('-) [Mast cell:cytosol]
- ODC1 [Mast cell:nucleus] -> Putrescine [Mast cell:cytosol]
- EIF2AK2 [Mast cell:cytosol] -> Regulation of EIF2 activity [Mast cell:cytosol]
- Regulation of EIF2 activity [Mast cell:cytosol] -> Regulation of translation [Mast cell:cytosol]
- SMAD7 [Mast cell:nucleus] -> TGF-beta receptor signaling [Mast cell:cytosol]
- MYC [Mast cell:nucleus] -> ATM/ART regulation of G1/S checkpoint [Mast cell:cytosol]
- MYC [Mast cell:nucleus] -> ODC1 [Mast cell:nucleus]
- ATM/ART regulation of G1/S checkpoint [Mast cell:cytosol] -> Cell cycle regulation [Mast cell:cytosol]
- CDKN1A [Mast cell:cytosol] -> ATM/ART regulation of G1/S checkpoint [Mast cell:cytosol]
- SPHK1 [Mast cell:cytosol] -> MUC5AC [Mast cell:cytosol]
- RPS6KA5 [Mast cell:cytosol] -> IL17F [Mast cell:cytosol]
- IL17F [Mast cell:cytosol] -> Inflammatory response [Mast cell:cytosol]
- RPS6KA1 [Mast cell:cytosol] -> NFKBIA [Mast cell:cytosol]
- RPS6KA1 [Mast cell:cytosol] -> NFKBIB [Mast cell:cytosol]
- NFKBIA [Mast cell:cytosol] -> RELA;REL; NFKB1;RELB; NFKB2 [Mast cell:nucleus]
- NFKBIB [Mast cell:cytosol] -> RELA;REL; NFKB1;RELB; NFKB2 [Mast cell:nucleus]
- MMP8 [Mast cell:extracellular] -> IL13RA2 [Mast cell:membrane]
- IL9 [Mast cell:extracellular] -> IL2RG; IL9R;IL4R; IL13RA1 [Mast cell:membrane]
- IFNG [Mast cell:extracellular] -> IFNGR1;IFNGR2 [Mast cell:membrane]
- IFNGR1;IFNGR2 [Mast cell:membrane] -> STAT1; STAT2; IRF9 [Mast cell:nucleus]
- IFNGR1;IFNGR2 [Mast cell:membrane] -> JAK1 [Mast cell:cytosol]
- IFNGR1;IFNGR2 [Mast cell:membrane] -> JAK2 [Mast cell:cytosol]
- IFNGR1;IFNGR2 [Mast cell:membrane] -> MAP3K1 [Mast cell:cytosol]
- IFNGR1;IFNGR2 [Mast cell:membrane] -> CBL [Mast cell:cytosol]
- CBL [Mast cell:cytosol] -> CRKL [Mast cell:cytosol]
- CBL [Mast cell:cytosol] -> PIK3R2; PIK3R1; PIK3R3 [Mast cell:cytosol]
- CRKL [Mast cell:cytosol] -> RAPGEF1 [Mast cell:cytosol]
- RAPGEF1 [Mast cell:cytosol] -> RAP1A [Mast cell:cytosol]
- RAP1A [Mast cell:cytosol] -> Inhibition of cell proliferation [Mast cell:cytosol]
- IL33 [Mast cell:extracellular] -> H2AFX;H2AFZ;HIST1H2AC;HIST1H2AD; HIST1H2AG;HIST1H2AI;HIST1H2AJ; HIST1H2AK;HIST1H2AL;HIST1H2AM;HIST2H2AC [Mast cell:cytosol]
- IL33 [Mast cell:extracellular] -> H2BFS;HIST1H2BB;HIST1H2BC;HIST1H2BD; HIST1H2BE;HIST1H2BF;HIST1H2BG;HIST1H2BH; HIST1H2BI;HIST1H2BJ;HIST1H2BL;HIST1H2BM; HIST1H2BN;HIST1H2BO;HIST2H2BE;LOC102724334 [Mast cell:cytosol]
- IL33 [Mast cell:extracellular] -> IL1RL1 [Mast cell:membrane]
- H2AFX;H2AFZ;HIST1H2AC;HIST1H2AD; HIST1H2AG;HIST1H2AI;HIST1H2AJ; HIST1H2AK;HIST1H2AL;HIST1H2AM;HIST2H2AC [Mast cell:cytosol] -> H2BFS;HIST1H2BB;HIST1H2BC;HIST1H2BD; HIST1H2BE;HIST1H2BF;HIST1H2BG;HIST1H2BH; HIST1H2BI;HIST1H2BJ;HIST1H2BL;HIST1H2BM; HIST1H2BN;HIST1H2BO;HIST2H2BE;LOC102724334 [Mast cell:cytosol]
- IL1RL1 [Mast cell:membrane] -> JAK2 [Mast cell:cytosol]
- IL1RL1 [Mast cell:membrane] -> MYD88 [Mast cell:cytosol]
- IL1RL1 [Mast cell:membrane] -> MAP2K1; MAP2K2 [Mast cell:cytosol]
- MYD88 [Mast cell:cytosol] -> IRAK1 [Mast cell:cytosol]
- MYD88 [Mast cell:cytosol] -> IRAK4 [Mast cell:cytosol]
- MYD88 [Mast cell:cytosol] -> TRAF6 [Mast cell:cytosol]
- IRAK1 [Mast cell:cytosol] -> TRAF6 [Mast cell:cytosol]
- TRAF6 [Mast cell:cytosol] -> TAB1 [Mast cell:cytosol]
- TRAF6 [Mast cell:cytosol] -> TAB2 [Mast cell:cytosol]
- TRAF6 [Mast cell:cytosol] -> MAP3K7 [Mast cell:cytosol]
- TRAF6 [Mast cell:cytosol] -> UBB;UBC [Mast cell:cytosol]
- TRAF6 [Mast cell:cytosol] -> PIK3R2; PIK3R1; PIK3R3 [Mast cell:cytosol]
- TAB1 [Mast cell:cytosol] -> MAP3K7 [Mast cell:cytosol]
- MAP3K7 [Mast cell:cytosol] -> MAP2K3 [Mast cell:cytosol]
- MAP3K7 [Mast cell:cytosol] -> MAP2K4 [Mast cell:cytosol]
- MAP3K7 [Mast cell:cytosol] -> MAP2K6 [Mast cell:cytosol]
- MAP3K7 [Mast cell:cytosol] -> MAP2K7 [Mast cell:cytosol]
- MAP3K7 [Mast cell:cytosol] -> MAP3K14 [Mast cell:cytosol]
- MAP3K7 [Mast cell:cytosol] -> IKBKB; CHUK [Mast cell:cytosol]
- MAP3K14 [Mast cell:cytosol] -> IKBKB; CHUK [Mast cell:cytosol]
- TAB2 [Mast cell:cytosol] -> MAP3K7 [Mast cell:cytosol]
- UBB;UBC [Mast cell:cytosol] -> TRAF6 [Mast cell:cytosol]
- IRAK4 [Mast cell:cytosol] -> TRAF6 [Mast cell:cytosol]
- IL1RAP [Mast cell:membrane] -> MYD88 [Mast cell:cytosol]
- IL1RAP [Mast cell:membrane] -> IL1RL1 [Mast cell:membrane]
- SOCS5 [Mast cell:cytosol] -> IL2RG; IL9R;IL4R; IL13RA1 [Mast cell:membrane]
- TMED1 [Mast cell:cytosol] -> IL1RL1 [Mast cell:membrane]
- Ca('2+) [Mast cell:endoplasmic reticulum] -> Ca('2+) [Mast cell:cytosol]
- FANCC [Mast cell:cytosol] -> STAT1; STAT2; IRF9 [Mast cell:nucleus]
- PTPN6 [Mast cell:cytosol] -> STAT6 [Mast cell:nucleus]
- BRCA1 [Mast cell:nucleus] -> STAT1; STAT2; IRF9 [Mast cell:nucleus]
- MCM5 [Mast cell:nucleus] -> STAT1; STAT2; IRF9 [Mast cell:nucleus]
- CREBBP [Mast cell:nucleus] -> STAT1; STAT2; IRF9 [Mast cell:nucleus]
- EP300 [Mast cell:nucleus] -> STAT1; STAT2; IRF9 [Mast cell:nucleus]
- L-Arginine [Mast cell:cytosol] -> L-Citrulline [Mast cell:cytosol]
- L-Arginine [Mast cell:cytosol] -> NO [Mast cell:cytosol]
- L-Arginine [Mast cell:cytosol] -> L-Ornithine [Mast cell:cytosol]
- L-Arginine [Mast cell:cytosol] -> Urea [Mast cell:cytosol]
- PtdIns(4,5)P2 [Mast cell:cytosol] -> 1,2-Diacyglycerol [Mast cell:cytosol]
- PtdIns(4,5)P2 [Mast cell:cytosol] -> IP3 [Mast cell:cytosol]
- PtdIns(4,5)P2 [Mast cell:cytosol] -> PtdIns(3,4,5)P3 [Mast cell:cytosol]
- IKBKG [Mast cell:cytosol] -> IKBKB; CHUK [Mast cell:cytosol]
- N-omega-Hydroxy-L-arginine [Mast cell:cytosol] -> L-Citrulline [Mast cell:cytosol]
- N-omega-Hydroxy-L-arginine [Mast cell:cytosol] -> NO [Mast cell:cytosol]
- O(,2) [Mast cell:cytosol] -> L-Citrulline [Mast cell:cytosol]
- O(,2) [Mast cell:cytosol] -> NO [Mast cell:cytosol]
- Chitinase 3L3 [Mast cell:cytosol] -> Inflammation [Mast cell:cytosol]

Genes: IFNG, IL13, MMP8, IL33, IL4, IL2RG, IL4R, IL9, FCER1A, FCER1G, MS4A2, GRB2, LAT, IFNGR1, IFNGR2, IL9R, IL13RA1, IL13RA2, IL33R, IL1RAP, PRKCQ, AKT1, AKT2, AKT3, BLNK, PLCG1, PLCG2, SYK, BTK, CALM1, CALM2, CALM3, PPP3CA, PPP3CB, PPP3CC, PLA2G4A, PLA2G4C, LYN, FER, MAP2K3, MAP2K6, GAB2, PIK3R2, PIK3R1, PIK3R3, SOS1, SOS2, LCP2, HRAS, RAF1, IKBKB, CHUK, IKBKG, IGHJ3, IGK, IGHE, IGKJ, IGLJ, IGKV@, IGHJ6, IGHJ5, IGKC, IGHJ2, IGHJ4, IGLV@, IGHJ1, IGL, MAPK10, MAPK8, MAPK9, MAP2K1, MAP2K2, MAPK14, MAPK11, MAPK13, MAPK12, MAP2K4, MAP3K1, MAP2K7, PAK2, PIK3CB, PIK3CD, PIK3CA, RAC1, VAV1, PRKCA, PRKCD, AFAP1, SRC, RAPGEF1, RAP1A, CAMK2A, CAMK2B, CAMK2D, CAMK2G, CRKL, MAPK1, MAPK3, FANCC, ICAM1, JAK1, JAK2, CBL, SOCS1, EIF2AK2, CDKN1A, PTK2B, MAP3K4, PDPK1, PTPN11, ALOX15, ARG1, CCL17, CCL23, FCER2, COL1A2, CCL11, CCL26, HSD3B1, IGHG4, NOS2, IL1RN, TYK2, RETNLB, SERPINB3, SERPINB4, PTPN6, SPRR2B, CCL2, FOXJ1, SCGB3A1, PRKCE, ADCY1, SPHK1, IRS1, IRS2, PRKCZ, MUC5AC, NOS3, SELE, RPS6KA5, CSF2, CXCL1, H2AX, H2AZ1, H2AC6, H2AC7, H2AC11, H2AC13, H2AC14, H2AC15, H2AC16, H2AC17, H2AC20, H2BC12L, H2BC3, H2BC5, H2BC9, H2BC11, H2BC13, H2BC14, H2BC15, H2BC17, H2BC21, LOC102724334, IL17F, IL5, IL6, CXCL8, MYD88, IRAK1, TRAF6, IRAK4, TNF, VCAM1, MAP3K14, TMED1, TAB1, MAP3K7, TAB2, UBB, UBC, BAD, GSK3B, RPS6KA1, JAK3, SHC1, NFKBIA, NFKBIB, FES, INPP5D, IGHG1, RPS6KB1, SOCS5, MTOR, RELA, NFKB1, ITPR1, ITPR2, ITPR3, BCL2, NFATC4, ELK1, NFKBIE, REL, RELB, NFKB2, JUN, ATF2, BRCA1, STAT1, STAT2, IRF9, CEBPB, CREBBP, IRF1, SMAD7, MYC, MCM5, EP300, STAT3, STAT5A, STAT5B, STAT6, ODC1, GATA3, BCL3, IL22, SOCS3, CISH, SOCS2